Organism: Homo sapiens

Regulation collected from pathway and interaction resources:
ATP7A (Copper-transporting ATPase 1) activates [this gene product] [SIGNOR; PMID 29301787]
SP1 (Transcription factor Sp1) activates [this gene product] [SPIKE; PMID 18314536]
Signalling regulators without a cited paper, each inhibits [this gene product]: AKT1 [Wang]
Signalling regulators without a cited paper, each activates [this gene product]: FURIN [Wang]
SOX10 (Transcription factor SOX-10) induces transcription of [this gene product] [HTRI, HTRIdb, DoRothEA confidence D; PMID 18786246]

Intercellular roles and location: ecm, extracellular, intracellular, secreted

Target: SOD3
Identifier: P08294
Protein name: Extracellular superoxide dismutase [Cu-Zn]